Metabolic formation of hydroxynorketamines from ketamine
Hydroxynorketamines: Pharmacology and Potential Therapeutic Applications. Jaclyn N. Highland, et al. Pharmacol Rev. 2021 Apr;73(2):763-791. PMC7938660, F1

Metabolic formation of hydroxynorketamines from ketamine. (R,S)-ketamine (KET) is N-demethylated to form (R,S)-norketamine (norKET), which is then further metabolized to form the HNKs and dehydronorketamine (DHNK). Via this pathway, (R,S)-norKET is hydroxylated to form the HNKs as shown [see ; ]. Ketamine additionally undergoes direct hydroxylation to form the 6-hydroxyketamines (HKs), which are then N-demethylated to form the (2,6)-HNKs (; ).

Automatic matches of the figure's words to Homo sapiens gene names (unchecked): CYP2A6, CYP2B6, CYP3A4, CYP3A5
